hsa-miR-3662
Homo sapiens, DIANA-TarBase

Experimentally supported targets (174):
ACSL4, ACVR2A, ADCY7, AFTPH, AGPAT5, ANLN, AP1AR, ARHGAP35, ARL5B, ASXL2, ATP13A3, ATRX, BCL2, BEND4, BIRC3, BNIP3L, BROX, BTG2, C5orf24, C6orf120, CASP3, CCDC50, CD226, CD58, CD83,
CEMIP2, CENPF, CERS2, CFAP97, CNIH1, CNOT6L, CPEB3, CSF2RB, DCPH1, DCUN1D3, DHODH, DIABLO, DIAPH2, DIP2A, DMXL2, DNAJB14, DNAJC16, DOP1A, DPH3, DUSP4, EEA1, ENPP5, FAM8A1, FBXO30, FNDC3A,
FRS2, FUBP3, FUNDC1, FYCO1, G3BP1, GAB3, GALNT7, GAS7, H3-3B, H4C8, HERC5, HLA-DRA, HYCC2, INTS14, ITPR3, KANSL1, KDM6A, KNL1, KPNA6, KRCC1, LHFPL6, LNPEP, LONP2, LPGAT1, LYRM2,
MANEA, MAP3K2, MAP3K5, MARS2, MAT2A, MCCC2, MCM2, MED28, MEF2A, MESD, MGAT2, MINDY3, MSI2, MTHFD2, NARS1, NCOA3, NFYC, NIN, NUCKS1, NUDT3, OAS3, OPN3, PABIR2, PABPC1, PAGR1,
PALM2AKAP2, PIK3R3, PNISR, POU2AF1, PPP2R1B, PPP3CA, PRDM2, PSIP1, PTAR1, RAB12, RAB14, RAB1A, RAB23, RAB30, RBM28, RBM47, RC3H2, RNF19A, RNF44, RSRP1, SAR1A, SAV1, SGTB, SLC11A2, SLC16A7,
SLC2A13, SLC5A3, SMIM13, SNRNP200, SOD2, SOX5, SP100, SPRED1, SRSF1, SSH2, TAOK3, TASOR2, TASP1, TBC1D20, TCEA1, TCP1, TIAM2, TIFA, TLR1, TMBIM6, TMEM208, TMF1, TMPO, TNFSF9, TNRC6A,
TPD52, TRIM35, TSHZ1, UBQLN1, USP14, USP22, USP6NL, USPL1, VMA21, VPS53, WDR33, WDR44, WIPF1, WTAP, ZBTB34, ZFTA, ZHX1, ZHX1-C8orf76, ZNF257, ZNF275, ZNF708, ZNF714, ZNF800, ZNF92
